Curated chemical-gene interactions, Comparative Toxicogenomics Database
Organism: Homo sapiens

The compound binds to protein:
- CNR1, CNR2 (PMID 22044209)

Compound: 1,3-dihydroxypropan-2-yl 11-(3-hydroxy-5-(2-methyloctan-2-yl)phenoxy)undecanoate (MeSH C570532)
